ANP32A-IT1 (Homo sapiens): relations recorded in Comparative Toxicogenomics Database
This database curates links between chemicals and genes. Its gene-to-gene pairs are inferred by rule, often only because both genes are linked to the same chemical, so the cited papers may not show a direct effect.

ANP32A-IT1 has its expression controlled by INS [PMID 28628672].
ANP32A-IT1 is affected by 3-isobutyl-1-methyl-7H-xanthine [PMID 28628672]; 4,4'-sulfonyldiphenol [PMID 28628672]; CH-223191 [PMID 29704546]; aflatoxin B1 [PMID 27153756]; bisphenol A [PMID 28628672]; bisphenol F [PMID 28628672]; copper(II) sulfate [PMID 19549813]; dexamethasone [PMID 28628672]; indometacin [PMID 28628672]; paracetamol [PMID 26690555]; valproic acid [PMID 23527032].